A KEGG ortholog group

## Reactions catalysed
N(gamma)-Acetyldiaminobutyrate <=> H2O + Ectoine (R06979)

## Pathways
Glycine, serine and threonine metabolism (map00260)
Metabolic pathways (map01100)
Microbial metabolism in diverse environments (map01120)

## Modules
Ectoine biosynthesis, aspartate => ectoine (M00033)

## Functional classification
Enzymes > 4. Lyases > 4.2  Carbon-oxygen lyases > 4.2.1  Hydro-lyases > 4.2.1.108  ectoine synthase

Name of this ortholog: L-ectoine synthase
KEGG ortholog K06720
Symbol: ectC
EC: 4.2.1.108

## Cross-references
GO: 0033990

## References
Kuhlmann AU and Bremer E. Osmotically regulated synthesis of the compatible solute ectoine in Bacillus pasteurii and related Bacillus spp. Appl Environ Microbiol 68:772-83 (2002) doi:10.1128/AEM.68.2.772-783.2002
